Source: MetaCyc pathway diagram

Processes:
1. H+ + α-D-glucopyranose 1-phosphate + dTTP <=> diphosphate + dTDP-α-D-glucose
   catalysed by: Gtt; JadQ; glucose-1-phosphate thymidylyltransferase; RffH; RmlA; OleS; RfbA (needs or is activated by Mg2+) (inhibited by dTDP-β-L-rhamnose, dTDP-α-D-glucose, diphosphate, UDP-D-glucose); RfbA; GerD; MtmD; DnmL; MegL; NovV
2. dTDP-α-D-glucose => H2O + dTDP-4-dehydro-6-deoxy-α-D-glucopyranose
   catalysed by: Gdh (needs or is activated by NAD+) (inhibited by dTTP, dTDP); GerE; RavE; MtmE; DnmM; DesIV; MegM; JadT; RmlB; dTDP-glucose-4,6-dehydratase; dTDP-glucose 4,6-dehydratase; Gdh (needs or is activated by NAD+); RfbB (needs or is activated by NAD+) (inhibited by R'C(R)SH, TDP-6-deoxy-D-glucose); NovT; OleE; RffG
3. glu + dTDP-4-dehydro-6-deoxy-α-D-glucopyranose <=> dTDP-viosamine + 2-oxoglutarate
   catalysed by: VioA (needs or is activated by PLP) (inhibited by Co2+); SACE_0716; DesI
4. SAM + A(H2) + dTDP-viosamine => H+ + met + A + 5'-deoxyadenosine + ammonium + dTDP-3-dehydro-4,6-deoxy-α-D-glucose
   catalysed by: SACE_0715; dTDP-4-amino-4,6-dideoxy-D-glucose deaminase
5. dTDP-3-dehydro-4,6-deoxy-α-D-glucose + glu => 2-oxoglutarate + dTDP-3-amino-3,4,6-trideoxy-α-D-glucopyranose
   catalysed by: dTDP-2,6-dideoxy-D-glycero-hex-2-enos-4-ulose transaminase; SACE_0734; DesV
6. 2 SAM + dTDP-3-amino-3,4,6-trideoxy-α-D-glucopyranose => 2 SAH + dTDP-D-desosamine + 2 H+
   catalysed by: dTDP-3-amino-3,4,6-trideoxy-α-D-glucopyranose N,N-dimethyltransferase; SACE_0718; dTDP-3-amino-4-oxo-2,3,6-trideoxy-α-D-glucose N,N-dimethyltransferase
7. dTDP-4-dehydro-6-deoxy-α-D-glucopyranose => H2O + dTDP-2,6-dideoxy-D-glycero-hex-2-enos-4-ulose + H+
   catalysed by: MegT; SACE_0717; JadO; SpnO; MtmV; EvaA; OleV
8. dTDP-2,6-dideoxy-D-glycero-hex-2-enos-4-ulose + NAD(P)H + 2 H+ => dTDP-4-dehydro-2,6-dideoxy-α-D-allose + NAD(P)+
   catalysed by: SACE_0727; MegBII aldo-keo reductase (MegBIIb, MegBII)
9. SAM + dTDP-4-dehydro-2,6-dideoxy-α-D-allose => H+ + SAH + dTDP-4-dehydro-3-C-methyl-2,6-dideoxy-α-L-allose
   catalysed by: SACE_0731
10. dTDP-4-dehydro-3-C-methyl-2,6-dideoxy-α-L-allose => dTDP-4-dehydro-3-C-methyl-2,6-dideoxy-β-L-galactose
   catalysed by: SACE_0714
11. dTDP-4-dehydro-3-C-methyl-2,6-dideoxy-β-L-galactose + NADPH + H+ => NADP+ + dTDP-β-L-mycarose
   catalysed by: dTDP-4-dehydro-3-methyl-2,6-dideoxy-α-L-galactose 4-ketoreductase
12. 6 (S)-methylmalonyl-CoA + H+ + 6 NADPH + propanoyl-CoA => 7 coenzyme A + 6 CO2 + H2O + 6 NADP+ + 6-deoxyerythronolide B
   catalysed by: 6-deoxyerythronolide B synthase (DEBS 3, DEBS 1, DEBS 2)
13. O2 + H+ + NADPH + 6-deoxyerythronolide B => NADP+ + erythronolide B + H2O
   catalysed by: EryF
14. erythronolide B + dTDP-β-L-mycarose <=> H+ + dTDP + 3-α-mycarosylerythronolide B
   catalysed by: SACE_0719
15. dTDP-D-desosamine + 3-α-mycarosylerythronolide B => dTDP + H+ + erythromycin D
   catalysed by: 3-L-mycarosyl erythronolide B desosaminyltransferase complex (EryCIII, SACE_0725)
16. SAM + erythromycin D => SAH + erythromycin B + H+
   catalysed by: EryG
17. NADPH + O2 + H+ + erythromycin B => NADP+ + H2O + erythromycin A
   catalysed by: EryK
18. H+ + erythromycin D + NADPH + O2 => erythromycin C + H2O + NADP+
   catalysed by: EryK; MegK
19. erythromycin C + SAM => erythromycin A + H+ + SAH
   catalysed by: EryG

This is the pathway superpathway of erythromycin biosynthesis

Identifier: PWY-6977
